MNXR203021: reaction in the MetaNetX namespace

Reaction: L-histidyl-glycine [side 1] = L-histidyl-glycine [side 2]
Mass and charge balanced. Transport between compartments.
Compounds:
- L-histidyl-glycine (MNXM126508; chebi:229957), C8H12N4O3, charge 0, SMILES [NH3+][C@@H](CC1=CNC=N1)C(=O)NCC(=O)[O-]

The same reaction in each source database:
- Rhea 79395: L-histidyl-glycine(out) = L-histidyl-glycine(in)
